Reaction: H+ + NADPH + Hydroxyethyl disulfide <-> NADP+ + 2 2-Mercaptoethanol (SABIO-RK)
MetaNetX Reaction: MNXR129410

Homo sapiens: enzyme, GLRX2 (Q9NS18). Source: Identification and characterization of a new mammalian glutaredoxin (thioltransferase), Grx2 (PMID 11397793).
  - NADPH + Hydroxyethyl disulfide + H+ => 2-Mercaptoethanol + NADP+; rate law Michaelis-Menten; recombinant; pH 7.4, 30 °C; Km(Hydroxyethyl disulfide) 0.00168 M, concentration(NADPH) 0.0002 M, kcat/Km(Hydroxyethyl disulfide) 396.7 M^-1 s^-1, concentration(Hydroxyethyl disulfide) 0 to 0.0016 M, kcat 0.6667 s^-1
Homo sapiens: protein-disulfide reductase (glutathione) (EC 1.8.4.2), GLRX2 (Q9NS18). Source: Human mitochondrial glutaredoxin reduces S-glutathionylated proteins with high affinity accepting electrons from either glutathione or thioredoxin reductase (PMID 14676218).
  - NADPH + Hydroxyethyl disulfide + H+ => 2-Mercaptoethanol + NADP+
Mus musculus: thioredoxin-disulfide reductase (EC 1.8.1.9), Txnrd3 (Q99MD6). Source: Selenoprotein oxidoreductase with specificity for thioredoxin and glutathione systems (PMID 11259642).
  - H+ + NADPH + Hydroxyethyl disulfide => 2-Mercaptoethanol + NADP+; tissue testis; cofactor Reduced glutathione, FAD; rate law Michaelis-Menten; pH 8, 25 °C; Km(Hydroxyethyl disulfide) 4.52e-05 M, kcat 1.2 s^-1, concentration(NADPH) 0.0002 M, concentration(Hydroxyethyl disulfide) 1e-05 to 0.0005 M, concentration(Reduced glutathione) 0.001 M